6'-deoxychalcone metabolism

Organisms with evidence: Coreopsis grandiflora, Dahlia variabilis
Source: PlantCyc 17.0

Steps:
1. isoliquiritigenin + dioxygen + a reduced [NADPH-hemoprotein reductase] => butein + an oxidized [NADPH-hemoprotein reductase] + H2O (EC 1.14.14; RXN-8009)
   enzyme: chalcone 3-hydroxylase [Dahlia variabilis], gene not recorded; inhibited by p-hydroxymercuribenzoate, ketoconazole, NADP+ (competitive), tetcyclacis
2. UDP-α-D-glucose + butein => H+ + butein 4'-β-D-glucoside + UDP (EC 2.4.1; RXN-8011)
   enzyme: 6'-deoxychalcone 4'-glucosyltransferase [Dahlia variabilis], gene not recorded; inhibited by Cu2+, Zn2+, N-ethylmaleimide (allosteric), p-hydroxymercuribenzoate
   enzyme: 6'-deoxychalcone 4'-glucosyltransferase [Coreopsis grandiflora], gene not recorded; inhibited by Zn2+, Cu2+, p-hydroxymercuribenzoate, N-ethylmaleimide
3. UDP-α-D-glucose + isoliquiritigenin => H+ + isoliquiritigenin 4'-glucoside + UDP (EC 2.4.1; RXN-8010)
   enzyme: 6'-deoxychalcone 4'-glucosyltransferase [Dahlia variabilis], gene not recorded; inhibited by N-ethylmaleimide, p-hydroxymercuribenzoate, Cu2+, Zn2+

Identifier: PWY-5161
Pathway class: Chalcone Biosynthesis
Linked pathways: isoliquiritigenin -> flavonoid biosynthesis; butein -> aurone biosynthesis
Expected taxonomic range: Magnoliopsida
References: PMID 13498771, 2500065, 11418122

Summary:
General background: Yellow color of flowers is mainly conferred due to the presence of carotenoids. However, in some species such as Dahlia variabilis or Antirrhinum majus chalcones and/or aurones are the only source of yellow coloration. Dahlia has been found to accumulate preferably 6'-deoxychalcones such as isoliquiritigenin and butein and their 4'-glucosides contributing to the yellow flower color [PMID 13498771] which is more or less accentuated in dependence on the presence of co-pigments, largely glucosides of apigenin, luteolin and anthocyanin. The 4'-glucosides of butein and isoliquiritigenin are stable compounds which mainly contribute to the flower coloration. Further decoration of the chalcones such as methylation and malonylation occur but the catalyzing enzymes have not yet been identified. 6'-deoxychalcones are fairly stable substrates for the subsequent glucosylation. In contrast, 6'-hydroxychalcone such as naringenin chalcone has not been reported to serve as a major substrate for glucosylation. This has been ascribed to the activity of chalcone isomerase which immediately converts the chalcone to the corresponding flavanone, i.e. naringenin. The 6'-deoxychalcone are the entrance compounds for the 5-deoxy series of flavonoids giving rise to isoflavonoids (isoflavonoid biosynthesis I) such as glyceollin, medicarpin, maackiain and pisatin. The 6'-deoxychalcone butein is also a branchpoint leading to the biosynthetically related aurones (aurone biosynthesis) such as the 4-deoxyaurone sulfuretin [PMID 11418122] which has been found to co-act with the 6'-deoxychalcones and their glucoside derivatives in the coloration of flowers. About the pathway: Butein is formed by the catalytic action of a Cytochrome P450 dependent monooxygenase tentatively named chalcone 3-hydroxylase (CH3H). The formation of butein has also been observed when caffeoyl-CoA was added to an enzyme assay employing chalcone synthase and chalcone (polyketide) reductase in vitro suggesting that a co-action between those enzymes may also contribute to the biosynthesis of butein [PMID 2500065]. However, the high substrate specificity of a 4'-glucosyltransferase for butein but not for its immediate precursor isoliquiritigenin seems to be more indicative for the existence of a separate hydroxylating enzyme. Butein is further metabolized at the 4'-O-position adding glucose which stabilizes the chalcone and deepens the yellow hue. The respective chalcone 4'-glucosyltransferase has been identified in Dahlia variabilis and Coreopsis grandiflora. Both enzymes also glucosylate flavanones such as naringenin, eriodictyol and the flavones apigenin and luteolin at the 7-O-position of the A-ring (corresponds to the 4'-position of the chalcon A-ring) but did not accept chalcones of the 6'-hydroxy-type (naringenin chalcone, eridodictyol chalcone). The enzyme isolated from Coreopsis grandiflora was also able to efficiently glucosylate the aurone sulfuretin at the corresponding 6-position of the aurone A-ring.
